beta-D-Gal-(1->3)-alpha-D-Gal-(1->3)-alpha-D-GlcNAc-diphospho-ditrans,octacis-undecaprenol (cpd47385) in ModelSEED biochemistry

formula C75H123NO22P2, charge -2, mass 1452.738; SMILES CC(=O)N[C@H]1[C@@H](OP(=O)([O-])OP(=O)([O-])OC/C=C(/C)CC/C=C(/C)CC/C=C(/C)CC/C=C(/C)CC/C=C(/C)CC/C=C(/C)CC/C=C(/C)CC/C=C(/C)CC/C=C(\C)CC/C=C(\C)CCC=C(C)C)O[C@H](CO)[C@@H](O)[C@@H]1O[C@H]1O[C@H](CO)[C@H](O)[C@H](O[C@@H]2O[C@H](CO)[C@H](O)[C@H](O)[C@H]2O)[C@H]1O; InChIKey WEOMLABQFSVBKP-PGROAFJVSA-L

Synonyms: beta-D-galactopyranosyl-(1->3)-alpha-D-galactopyranosyl-(1->3)-N-acetyl-alpha-D-glucosaminyl-diphospho-ditrans,octacis-undecaprenol

MetaCyc CPD-23768

Formed in:
- UDP-D-galactopyranose + alpha-D-Gal-(1->3)-alpha-D-GlcNAc-diphospho-ditrans,octacis-undecaprenol <=> UDP + H+ + beta-D-Gal-(1->3)-alpha-D-Gal-(1->3)-alpha-D-GlcNAc-diphospho-ditrans,octacis-undecaprenol (rxn59952)
Consumed in:
- GDP-beta-L-fucose + beta-D-Gal-(1->3)-alpha-D-Gal-(1->3)-alpha-D-GlcNAc-diphospho-ditrans,octacis-undecaprenol <=> GDP + H+ + alpha-L-Fuc-(1->2)-beta-D-Gal-(1->3)-alpha-D-Gal-(1->3)-alpha-D-GlcNAc-PP-Und (rxn60725)